violacein synthase
EC 1.14.13.224
Class: Oxidoreductases > Acting on paired donors, with incorporation or reduction of molecular oxygen > With NADH or NADPH as one donor, and incorporation of one atom of oxygen into the other donor
Systematic name: protoviolaceinate,NAD(P)H:O2 oxidoreductase
Also called: proviolaceinate monooxygenase; vioC (gene name)

Reaction:
* (1) protoviolaceinate + NAD(P)H + O2 = violaceinate + NAD(P)+ + H2O
* (2) protodeoxyviolaceinate + NAD(P)H + O2 = deoxyviolaceinate + NAD(P)+ + H2O

Reactions in KEGG:
* Protoviolaceinic acid + Oxygen + NADPH + H+ <=> Violaceinic acid + NADP+ + H2O (R11135)
* Protoviolaceinic acid + Oxygen + NADH + H+ <=> Violaceinic acid + NAD+ + H2O (R11373)
* Protodeoxyviolaceinic acid + Oxygen + NADPH + H+ <=> Deoxyviolaceinic acid + NADP+ + H2O (R11132)
* Protodeoxyviolaceinic acid + Oxygen + NADH + H+ <=> Deoxyviolaceinic acid + NAD+ + H2O (R11374)

Substrates:
* protoviolaceinate; NADH; NADPH; O2; protodeoxyviolaceinate

Products:
* violaceinate; NAD+; NADP+; H2O; deoxyviolaceinate

Pathways:
* Staurosporine biosynthesis (map00404)
* Metabolic pathways (map01100)
* Biosynthesis of secondary metabolites (map01110)

Comment:
* The enzyme, characterized from the bacterium Chromobacterium violaceum, participates in the biosynthesis of the violet pigment violacein. The products, violaceinate and deoxyviolaceinate, undergo non-enzymic autooxidation into violacein and deoxyviolacein, respectively.

Orthologs:
* violacein synthase (vioC, K20090)

History:
* EC 1.14.13.224 created 2016

References:
* Balibar CJ and Walsh CT. In vitro biosynthesis of violacein from L-tryptophan by the enzymes VioA-E from Chromobacterium violaceum. Biochemistry 45:15444-57 (2006) PMID:17176066
* Shinoda K et al. Biosynthesis of violacein: a genuine intermediate, protoviolaceinic acid, produced by VioABDE, and insight into VioC function. 10.1039/b705358d PMID:17925955
